T-box(Ser) regulon
Clostridium hiranonis DSM 13275, RegPrecise 3

Biological process: Amino acid metabolism
Effector: Ser-tRNA
Regulator family: RF00230
Regulog: T-box(Ser) - Clostridiaceae
Regulator type: RNA regulatory element
Size: 1 genes in 1 operons
Method: comparative genomics reconstruction; positions are relative to the first gene's start codon

Regulated operons:
- serS. Element: TGAAAAGGCAATGAA... at -343 (score 134.3). Genes: serS (CLOHIR_02081): Seryl-tRNA synthetase (EC 6.1.1.11).
